Salb-GEM: Glyoxylate Metabolism
Organism: Streptomyces albus J1074
3 reactions and 5 genes.
The model file names no subsystems; reactions are grouped by the subsystem or pathway that their identifiers have in BiGG, VMH, KEGG or MetaCyc, so a group may be only a fragment of its pathway.

reaction | equation | compartment | EC | gene rule | PMID
4HGLSD: L-4-hydroxyglutamate semialdehyde dehydrogenase | L-4-Hydroxyglutamate semialdehyde + H2O + Nicotinamide adenine dinucleotide => L-erythro-4-Hydroxyglutamate + 2 H+ + Nicotinamide adenine dinucleotide - reduced | cytoplasm | 1.2.1.88 | XNR_1311 or XNR_2157 | -
GLXCL: glyoxalate carboligase | 2 Glyoxylate + H+ <=> 2-Hydroxy-3-oxopropanoate + CO2 | cytoplasm | 4.1.1.47 | XNR_0641 | -
GLYCK: glycerate kinase | ATP + (R)-Glycerate => 3-Phospho-D-glycerate + ADP + H+ | cytoplasm | 2.7.1.31 | XNR_0463 or XNR_4735 | -

Genes: XNR_1311, XNR_2157, XNR_0641, XNR_0463, XNR_4735